EC 1.14.14.44, phenylacetaldehyde oxime monooxygenase (SABIO-RK enzyme)
Class: Oxidoreductases > Acting on paired donors with incorporation of molecular oxygen > With reduced flavin or flavoprotein as one donor, and incorporation of one atom of oxygen

Reactions measured:
- NADPH + O2 + Phenylacetaldoxime <-> H+ + 2 H2O + NADP+ + Mandelonitrile
- NADPH + O2 + Z-Phenylacetonitrile <-> H+ + H2O + NADP+ + Mandelonitrile
- H+ + NADPH + O2 + 4-Hydroxyphenylacetaldoxime <-> 2 H2O + NADP+ + 4-Hydroxymandelonitrile
- H+ + NADPH + O2 + 4-Hydroxyphenylacetonitrile <-> H2O + NADP+ + 4-Hydroxymandelonitrile
- NADPH + O2 + Indole-3-acetaldoxime <-> 2 H2O + NADP+ + Hydroxy(1H-indol-3-yl)acetonitrile
- NADPH + O2 + 3-Indoleacetonitrile <-> H2O + NADP+ + Hydroxy(1H-indol-3-yl)acetonitrile